Ionomycin (part 16 of 18)
Oryctolagus cuniculus, Comparative Toxicogenomics Database, MeSH D015759

- [Tetradecanoylphorbol Acetate co-treated with Ionomycin] results in increased expression of SRSF6 mRNA (PMID 25613284)
- [Tetradecanoylphorbol Acetate co-treated with Ionomycin] results in increased expression of SRSF7 mRNA (PMID 25613284)
- [Tetradecanoylphorbol Acetate co-treated with Ionomycin] results in increased expression of SRSF9 mRNA (PMID 25613284)
- [Tetradecanoylphorbol Acetate co-treated with Ionomycin] results in decreased expression of SRXN1 mRNA (PMID 25613284)
- [Tetradecanoylphorbol Acetate co-treated with Ionomycin] results in decreased expression of SS18L2 mRNA (PMID 25613284)
- [Tetradecanoylphorbol Acetate co-treated with Ionomycin] results in increased expression of SSB mRNA (PMID 25613284)
- [Tetradecanoylphorbol Acetate co-treated with Ionomycin] results in decreased expression of SSC4D mRNA (PMID 25613284)
- [Tetradecanoylphorbol Acetate co-treated with Ionomycin] results in decreased expression of SSH2 mRNA (PMID 25613284)
- [Tetradecanoylphorbol Acetate co-treated with Ionomycin] results in increased expression of SSRP1 mRNA (PMID 25613284)
- [Tetradecanoylphorbol Acetate co-treated with Ionomycin] results in increased expression of SSTR2 mRNA (PMID 25613284)
- [Tetradecanoylphorbol Acetate co-treated with Ionomycin] results in increased expression of SSX2IP mRNA (PMID 25613284)
- [Tetradecanoylphorbol Acetate co-treated with Ionomycin] results in decreased expression of ST3GAL1 mRNA (PMID 25613284)
- [Tetradecanoylphorbol Acetate co-treated with Ionomycin] results in decreased expression of ST3GAL2 mRNA (PMID 25613284)
- [Tetradecanoylphorbol Acetate co-treated with Ionomycin] results in decreased expression of ST3GAL4 mRNA (PMID 25613284)
- [Tetradecanoylphorbol Acetate co-treated with Ionomycin] results in decreased expression of ST3GAL5 mRNA (PMID 25613284)
- [Tetradecanoylphorbol Acetate co-treated with Ionomycin] results in increased expression of ST3GAL6 mRNA (PMID 25613284)
- [Tetradecanoylphorbol Acetate co-treated with Ionomycin] results in increased expression of ST7 mRNA (PMID 25613284)
- [Tetradecanoylphorbol Acetate co-treated with Ionomycin] results in decreased expression of ST7L mRNA (PMID 25613284)
- [Tetradecanoylphorbol Acetate co-treated with Ionomycin] results in decreased expression of ST8SIA4 mRNA (PMID 25613284)
- [Tetradecanoylphorbol Acetate co-treated with Ionomycin] results in decreased expression of STAB1 mRNA (PMID 25613284)
- [Tetradecanoylphorbol Acetate co-treated with Ionomycin] results in decreased expression of STAG2 mRNA (PMID 25613284)
- [Tetradecanoylphorbol Acetate co-treated with Ionomycin] results in decreased expression of STAMBP mRNA (PMID 25613284)
- [Tetradecanoylphorbol Acetate co-treated with Ionomycin] results in increased expression of STAMBPL1 mRNA (PMID 25613284)
- [Tetradecanoylphorbol Acetate co-treated with Ionomycin] results in decreased expression of STAP1 mRNA (PMID 25613284)
- [Tetradecanoylphorbol Acetate co-treated with Ionomycin] results in decreased expression of STARD13 mRNA (PMID 25613284)
- [Tetradecanoylphorbol Acetate co-treated with Ionomycin] results in increased expression of STARD5 mRNA (PMID 25613284)
- [Tetradecanoylphorbol Acetate co-treated with Ionomycin] affects the expression of STARD8 mRNA (PMID 25613284)
- [Tetradecanoylphorbol Acetate co-treated with Ionomycin] affects the expression of STAT1 mRNA (PMID 25613284)
- [Tetradecanoylphorbol Acetate co-treated with Ionomycin] results in increased expression of STAT4 mRNA (PMID 25613284)
- [Tetradecanoylphorbol Acetate co-treated with Ionomycin] results in increased expression of STAT5B mRNA (PMID 25613284)
- [Tetradecanoylphorbol Acetate co-treated with Ionomycin] results in decreased expression of STAT6 mRNA (PMID 25613284)
- [Tetradecanoylphorbol Acetate co-treated with Ionomycin] results in decreased expression of STAU2 mRNA (PMID 25613284)
- [Tetradecanoylphorbol Acetate co-treated with Ionomycin] results in decreased expression of STEAP4 mRNA (PMID 25613284)
- [Tetradecanoylphorbol Acetate co-treated with Ionomycin] results in decreased expression of STIM1 mRNA (PMID 25613284)
- [Tetradecanoylphorbol Acetate co-treated with Ionomycin] results in decreased expression of STING1 mRNA (PMID 25613284)
- [Tetradecanoylphorbol Acetate co-treated with Ionomycin] results in increased expression of STIP1 mRNA (PMID 25613284)
- [Tetradecanoylphorbol Acetate co-treated with Ionomycin] results in decreased expression of STK10 mRNA (PMID 25613284)
- [Tetradecanoylphorbol Acetate co-treated with Ionomycin] results in decreased expression of STK11IP mRNA (PMID 25613284)
- [Tetradecanoylphorbol Acetate co-treated with Ionomycin] results in increased expression of STK17A mRNA (PMID 25613284)
- [Tetradecanoylphorbol Acetate co-treated with Ionomycin] results in decreased expression of STK17B mRNA (PMID 25613284)
- [Tetradecanoylphorbol Acetate co-treated with Ionomycin] results in decreased expression of STK38 mRNA (PMID 25613284)
- [Tetradecanoylphorbol Acetate co-treated with Ionomycin] affects the expression of STK4 mRNA (PMID 25613284)
- [Tetradecanoylphorbol Acetate co-treated with Ionomycin] results in decreased expression of STK40 mRNA (PMID 25613284)
- [Tetradecanoylphorbol Acetate co-treated with Ionomycin] results in increased expression of STMN1 mRNA (PMID 25613284)
- [Tetradecanoylphorbol Acetate co-treated with Ionomycin] results in decreased expression of STOM mRNA (PMID 25613284)
- [Tetradecanoylphorbol Acetate co-treated with Ionomycin] results in increased expression of STOML2 mRNA (PMID 25613284)
- [Tetradecanoylphorbol Acetate co-treated with Ionomycin] results in increased expression of STRAP mRNA (PMID 25613284)
- [Tetradecanoylphorbol Acetate co-treated with Ionomycin] results in decreased expression of STRBP mRNA (PMID 25613284)
- [Tetradecanoylphorbol Acetate co-treated with Ionomycin] results in decreased expression of STX10 mRNA (PMID 25613284)
- [Tetradecanoylphorbol Acetate co-treated with Ionomycin] results in increased expression of STX11 mRNA (PMID 25613284)
- [Tetradecanoylphorbol Acetate co-treated with Ionomycin] results in decreased expression of STX3 mRNA (PMID 25613284)
- [Tetradecanoylphorbol Acetate co-treated with Ionomycin] results in decreased expression of STX4 mRNA (PMID 25613284)
- [Tetradecanoylphorbol Acetate co-treated with Ionomycin] results in decreased expression of STX5 mRNA (PMID 25613284)
- [Tetradecanoylphorbol Acetate co-treated with Ionomycin] results in decreased expression of STXBP2 mRNA (PMID 25613284)
- [Tetradecanoylphorbol Acetate co-treated with Ionomycin] results in decreased expression of STXBP3 mRNA (PMID 25613284)
- [Tetradecanoylphorbol Acetate co-treated with Ionomycin] results in increased expression of SUB1 mRNA (PMID 25613284)
- [Tetradecanoylphorbol Acetate co-treated with Ionomycin] results in increased expression of SUDS3 mRNA (PMID 25613284)
- [Tetradecanoylphorbol Acetate co-treated with Ionomycin] results in decreased expression of SUGP1 mRNA (PMID 25613284)
- [Tetradecanoylphorbol Acetate co-treated with Ionomycin] affects the expression of SULT4A1 mRNA (PMID 25613284)
- [Tetradecanoylphorbol Acetate co-treated with Ionomycin] results in decreased expression of SUMO1 mRNA (PMID 25613284)
- [Tetradecanoylphorbol Acetate co-treated with Ionomycin] results in decreased expression of SUPT20H mRNA (PMID 25613284)
- [Tetradecanoylphorbol Acetate co-treated with Ionomycin] results in increased expression of SUPV3L1 mRNA (PMID 25613284)
- [Tetradecanoylphorbol Acetate co-treated with Ionomycin] results in decreased expression of SUSD3 mRNA (PMID 25613284)
- [Tetradecanoylphorbol Acetate co-treated with Ionomycin] results in decreased expression of SUSD6 mRNA (PMID 25613284)
- [Tetradecanoylphorbol Acetate co-treated with Ionomycin] results in increased expression of SUV39H2 mRNA (PMID 25613284)
- [Tetradecanoylphorbol Acetate co-treated with Ionomycin] results in increased expression of SUZ12 mRNA (PMID 25613284)
- [Tetradecanoylphorbol Acetate co-treated with Ionomycin] results in decreased expression of SVBP mRNA (PMID 25613284)
- [Tetradecanoylphorbol Acetate co-treated with Ionomycin] results in decreased expression of SVIL mRNA (PMID 25613284)
- [Tetradecanoylphorbol Acetate co-treated with Ionomycin] results in decreased expression of SWAP70 mRNA (PMID 25613284)
- [Tetradecanoylphorbol Acetate co-treated with Ionomycin] results in increased expression of SYAP1 mRNA (PMID 25613284)
- [Tetradecanoylphorbol Acetate co-treated with Ionomycin] results in decreased expression of SYK mRNA (PMID 25613284)
- [Tetradecanoylphorbol Acetate co-treated with Ionomycin] results in decreased expression of SYMPK mRNA (PMID 25613284)
- [Tetradecanoylphorbol Acetate co-treated with Ionomycin] results in decreased expression of SYNC mRNA (PMID 25613284)
- [Tetradecanoylphorbol Acetate co-treated with Ionomycin] results in increased expression of SYNCRIP mRNA (PMID 25613284)
- [Tetradecanoylphorbol Acetate co-treated with Ionomycin] results in decreased expression of SYNGR1 mRNA (PMID 25613284)
- [Tetradecanoylphorbol Acetate co-treated with Ionomycin] results in decreased expression of SYNJ1 mRNA (PMID 25613284)
- [Tetradecanoylphorbol Acetate co-treated with Ionomycin] results in increased expression of SYPL1 mRNA (PMID 25613284)
- [Tetradecanoylphorbol Acetate co-treated with Ionomycin] results in decreased expression of SYTL1 mRNA (PMID 25613284)
- [Tetradecanoylphorbol Acetate co-treated with Ionomycin] results in increased expression of TAB1 mRNA (PMID 25613284)
- [Tetradecanoylphorbol Acetate co-treated with Ionomycin] results in increased expression of TAC1 mRNA (PMID 25613284)
- [Tetradecanoylphorbol Acetate co-treated with Ionomycin] results in decreased expression of TACC1 mRNA (PMID 25613284)
- [Tetradecanoylphorbol Acetate co-treated with Ionomycin] results in increased expression of TADA2A mRNA (PMID 25613284)
- [Tetradecanoylphorbol Acetate co-treated with Ionomycin] results in increased expression of TAF11 mRNA (PMID 25613284)
- [Tetradecanoylphorbol Acetate co-treated with Ionomycin] results in increased expression of TAF13 mRNA (PMID 25613284)
- [Tetradecanoylphorbol Acetate co-treated with Ionomycin] results in increased expression of TAF1A mRNA (PMID 25613284)
- [Tetradecanoylphorbol Acetate co-treated with Ionomycin] results in decreased expression of TAF3 mRNA (PMID 25613284)
- [Tetradecanoylphorbol Acetate co-treated with Ionomycin] results in increased expression of TAF4B mRNA (PMID 25613284)
- [Tetradecanoylphorbol Acetate co-treated with Ionomycin] results in increased expression of TAF5L mRNA (PMID 25613284)
- [Tetradecanoylphorbol Acetate co-treated with Ionomycin] results in decreased expression of TAF6L mRNA (PMID 25613284)
- [Tetradecanoylphorbol Acetate co-treated with Ionomycin] affects the expression of TAGAP mRNA (PMID 25613284)
- [Tetradecanoylphorbol Acetate co-treated with Ionomycin] results in decreased expression of TANK mRNA (PMID 25613284)
- [Tetradecanoylphorbol Acetate co-treated with Ionomycin] results in decreased expression of TAOK3 mRNA (PMID 25613284)
- [Tetradecanoylphorbol Acetate co-treated with Ionomycin] results in increased expression of TAP1 mRNA (PMID 25613284)
- [Tetradecanoylphorbol Acetate co-treated with Ionomycin] results in decreased expression of TAPBP mRNA (PMID 25613284)
- [Tetradecanoylphorbol Acetate co-treated with Ionomycin] results in decreased expression of TAPBPL mRNA (PMID 25613284)
- [Tetradecanoylphorbol Acetate co-treated with Ionomycin] results in decreased expression of TAPT1 mRNA (PMID 25613284)
- [Tetradecanoylphorbol Acetate co-treated with Ionomycin] results in increased expression of TARBP1 mRNA (PMID 25613284)
- [Tetradecanoylphorbol Acetate co-treated with Ionomycin] results in increased expression of TARS1 mRNA (PMID 25613284)
- [Tetradecanoylphorbol Acetate co-treated with Ionomycin] results in decreased expression of TAX1BP1 mRNA (PMID 25613284)
- [Tetradecanoylphorbol Acetate co-treated with Ionomycin] results in decreased expression of TAX1BP3 mRNA (PMID 25613284)
- [Tetradecanoylphorbol Acetate co-treated with Ionomycin] results in decreased expression of TBC1D1 mRNA (PMID 25613284)
- [Tetradecanoylphorbol Acetate co-treated with Ionomycin] results in decreased expression of TBC1D10A mRNA (PMID 25613284)
- [Tetradecanoylphorbol Acetate co-treated with Ionomycin] results in decreased expression of TBC1D13 mRNA (PMID 25613284)
- [Tetradecanoylphorbol Acetate co-treated with Ionomycin] results in decreased expression of TBC1D14 mRNA (PMID 25613284)
- [Tetradecanoylphorbol Acetate co-treated with Ionomycin] results in increased expression of TBC1D19 mRNA (PMID 25613284)
- [Tetradecanoylphorbol Acetate co-treated with Ionomycin] results in decreased expression of TBC1D2 mRNA (PMID 25613284)
- [Tetradecanoylphorbol Acetate co-treated with Ionomycin] results in decreased expression of TBC1D2B mRNA (PMID 25613284)
- [Tetradecanoylphorbol Acetate co-treated with Ionomycin] results in increased expression of TBC1D30 mRNA (PMID 25613284)
- [Tetradecanoylphorbol Acetate co-treated with Ionomycin] results in decreased expression of TBC1D31 mRNA (PMID 25613284)
- [Tetradecanoylphorbol Acetate co-treated with Ionomycin] results in decreased expression of TBC1D4 mRNA (PMID 25613284)
- [Tetradecanoylphorbol Acetate co-treated with Ionomycin] results in decreased expression of TBC1D8 mRNA (PMID 25613284)
- [Tetradecanoylphorbol Acetate co-treated with Ionomycin] results in decreased expression of TBC1D9 mRNA (PMID 25613284)
- [Tetradecanoylphorbol Acetate co-treated with Ionomycin] results in decreased expression of TBC1D9B mRNA (PMID 25613284)
- [Tetradecanoylphorbol Acetate co-treated with Ionomycin] affects the expression of TBCB mRNA (PMID 25613284)
- [Tetradecanoylphorbol Acetate co-treated with Ionomycin] results in decreased expression of TBCC mRNA (PMID 25613284)
- [Tetradecanoylphorbol Acetate co-treated with Ionomycin] affects the expression of TBCE mRNA (PMID 25613284)
- [Tetradecanoylphorbol Acetate co-treated with Ionomycin] results in decreased expression of TBCEL mRNA (PMID 25613284)
- [Tetradecanoylphorbol Acetate co-treated with Ionomycin] results in increased expression of TBCK mRNA (PMID 25613284)
- [Tetradecanoylphorbol Acetate co-treated with Ionomycin] results in increased expression of TBKBP1 mRNA (PMID 25613284)
- [Tetradecanoylphorbol Acetate co-treated with Ionomycin] results in increased expression of TBP mRNA (PMID 25613284)
- [Tetradecanoylphorbol Acetate co-treated with Ionomycin] results in increased expression of TBRG4 mRNA (PMID 25613284)
- [Tetradecanoylphorbol Acetate co-treated with Ionomycin] results in increased expression of TBX21 mRNA (PMID 25613284)
- [Tetradecanoylphorbol Acetate co-treated with Ionomycin] results in increased expression of TBX6 mRNA (PMID 25613284)
- [Tetradecanoylphorbol Acetate co-treated with Ionomycin] results in decreased expression of TBXAS1 mRNA (PMID 25613284)
- [Tetradecanoylphorbol Acetate co-treated with Ionomycin] results in increased expression of TCERG1 mRNA (PMID 25613284)
- [Tetradecanoylphorbol Acetate co-treated with Ionomycin] results in decreased expression of TCF12 mRNA (PMID 25613284)
- [Tetradecanoylphorbol Acetate co-treated with Ionomycin] results in increased expression of TCF19 mRNA (PMID 25613284)
- [Tetradecanoylphorbol Acetate co-treated with Ionomycin] results in decreased expression of TCF7 mRNA (PMID 25613284)
- [Tetradecanoylphorbol Acetate co-treated with Ionomycin] results in increased expression of TCHH mRNA (PMID 25613284)
- [Tetradecanoylphorbol Acetate co-treated with Ionomycin] results in decreased expression of TCN1 mRNA (PMID 25613284)
- [Tetradecanoylphorbol Acetate co-treated with Ionomycin] results in increased expression of TCOF1 mRNA (PMID 25613284)
- [Tetradecanoylphorbol Acetate co-treated with Ionomycin] results in increased expression of TCP1 mRNA (PMID 25613284)
- [Tetradecanoylphorbol Acetate co-treated with Ionomycin] results in decreased expression of TCP11L1 mRNA (PMID 25613284)
- [Tetradecanoylphorbol Acetate co-treated with Ionomycin] results in decreased expression of TCP11L2 mRNA (PMID 25613284)
- [Tetradecanoylphorbol Acetate co-treated with Ionomycin] results in decreased expression of TCTA mRNA (PMID 25613284)
- [Tetradecanoylphorbol Acetate co-treated with Ionomycin] results in increased expression of TCTN2 mRNA (PMID 25613284)
- [Tetradecanoylphorbol Acetate co-treated with Ionomycin] results in increased expression of TDP1 mRNA (PMID 25613284)
- [Tetradecanoylphorbol Acetate co-treated with Ionomycin] results in decreased expression of TDRD3 mRNA (PMID 25613284)
- [Tetradecanoylphorbol Acetate co-treated with Ionomycin] results in decreased expression of TDRD7 mRNA (PMID 25613284)
- [Tetradecanoylphorbol Acetate co-treated with Ionomycin] results in increased expression of TEC mRNA (PMID 25613284)
- [Tetradecanoylphorbol Acetate co-treated with Ionomycin] results in decreased expression of TECPR2 mRNA (PMID 25613284)
- [Tetradecanoylphorbol Acetate co-treated with Ionomycin] results in decreased expression of TECTB mRNA (PMID 25613284)
- [Tetradecanoylphorbol Acetate co-treated with Ionomycin] results in increased expression of TENT4A mRNA (PMID 25613284)
- [Tetradecanoylphorbol Acetate co-treated with Ionomycin] results in decreased expression of TENT5A mRNA (PMID 25613284)
- [Tetradecanoylphorbol Acetate co-treated with Ionomycin] results in decreased expression of TENT5C mRNA (PMID 25613284)
- [Tetradecanoylphorbol Acetate co-treated with Ionomycin] results in decreased expression of TEP1 mRNA (PMID 25613284)
- [Tetradecanoylphorbol Acetate co-treated with Ionomycin] results in increased expression of TERF1 mRNA (PMID 25613284)
- [Tetradecanoylphorbol Acetate co-treated with Ionomycin] results in increased expression of TES mRNA (PMID 25613284)
- [Tetradecanoylphorbol Acetate co-treated with Ionomycin] results in increased expression of TET2 mRNA (PMID 25613284)
- [Tetradecanoylphorbol Acetate co-treated with Ionomycin] results in decreased expression of TET3 mRNA (PMID 25613284)
- [Tetradecanoylphorbol Acetate co-treated with Ionomycin] results in increased expression of TEX10 mRNA (PMID 25613284)
- [Tetradecanoylphorbol Acetate co-treated with Ionomycin] results in decreased expression of TEX14 mRNA (PMID 25613284)
- [Tetradecanoylphorbol Acetate co-treated with Ionomycin] results in decreased expression of TEX264 mRNA (PMID 25613284)
- [Tetradecanoylphorbol Acetate co-treated with Ionomycin] results in increased expression of TEX30 mRNA (PMID 25613284)
- [Tetradecanoylphorbol Acetate co-treated with Ionomycin] results in decreased expression of TEX9 mRNA (PMID 25613284)
- [Tetradecanoylphorbol Acetate co-treated with Ionomycin] results in increased expression of TFAM mRNA (PMID 25613284)
- [Tetradecanoylphorbol Acetate co-treated with Ionomycin] results in increased expression of TFDP1 mRNA (PMID 25613284)
- [Tetradecanoylphorbol Acetate co-treated with Ionomycin] results in decreased expression of TFDP2 mRNA (PMID 25613284)
- [Tetradecanoylphorbol Acetate co-treated with Ionomycin] results in decreased expression of TFE3 mRNA (PMID 25613284)
- [Tetradecanoylphorbol Acetate co-treated with Ionomycin] results in decreased expression of TFEB mRNA (PMID 25613284)
- [Tetradecanoylphorbol Acetate co-treated with Ionomycin] results in decreased expression of TFEC mRNA (PMID 25613284)
- [Tetradecanoylphorbol Acetate co-treated with Ionomycin] results in increased expression of TFPI mRNA (PMID 25613284)
- [Tetradecanoylphorbol Acetate co-treated with Ionomycin] results in increased expression of TGFA mRNA (PMID 25613284)
- [Tetradecanoylphorbol Acetate co-treated with Ionomycin] results in decreased expression of TGFB1 mRNA (PMID 25613284)
- [Tetradecanoylphorbol Acetate co-treated with Ionomycin] results in decreased expression of TGFB1I1 mRNA (PMID 25613284)
- [Tetradecanoylphorbol Acetate co-treated with Ionomycin] results in increased expression of TGFB2 mRNA (PMID 25613284)
- [Tetradecanoylphorbol Acetate co-treated with Ionomycin] results in decreased expression of TGFBI mRNA (PMID 25613284)
- [Tetradecanoylphorbol Acetate co-treated with Ionomycin] results in decreased expression of TGFBR1 mRNA (PMID 25613284)
- [Tetradecanoylphorbol Acetate co-treated with Ionomycin] results in decreased expression of TGFBR2 mRNA (PMID 25613284)
- [Tetradecanoylphorbol Acetate co-treated with Ionomycin] results in increased expression of TGIF1 mRNA (PMID 25613284)
- [Tetradecanoylphorbol Acetate co-treated with Ionomycin] results in decreased expression of TGM1 mRNA (PMID 25613284)
- [Tetradecanoylphorbol Acetate co-treated with Ionomycin] results in increased expression of TGM2 mRNA (PMID 25613284)
- [Tetradecanoylphorbol Acetate co-treated with Ionomycin] results in decreased expression of TGOLN2 mRNA (PMID 25613284)
- [Tetradecanoylphorbol Acetate co-treated with Ionomycin] results in increased expression of THAP2 mRNA (PMID 25613284)
- [Tetradecanoylphorbol Acetate co-treated with Ionomycin] results in decreased expression of THBS1 mRNA (PMID 25613284)
- [Tetradecanoylphorbol Acetate co-treated with Ionomycin] results in increased expression of THEM4 mRNA (PMID 25613284)
- [Tetradecanoylphorbol Acetate co-treated with Ionomycin] results in increased expression of THEMIS mRNA (PMID 25613284)
- [Tetradecanoylphorbol Acetate co-treated with Ionomycin] results in decreased expression of THEMIS2 mRNA (PMID 25613284)
- [Tetradecanoylphorbol Acetate co-treated with Ionomycin] results in increased expression of THOC1 mRNA (PMID 25613284)
- [Tetradecanoylphorbol Acetate co-treated with Ionomycin] results in increased expression of THOC3 mRNA (PMID 25613284)
- [Tetradecanoylphorbol Acetate co-treated with Ionomycin] results in decreased expression of THY1 mRNA (PMID 25613284)
- [Tetradecanoylphorbol Acetate co-treated with Ionomycin] affects the expression of THYN1 mRNA (PMID 25613284)
- [Tetradecanoylphorbol Acetate co-treated with Ionomycin] results in increased expression of TIAL1 mRNA (PMID 25613284)
- [Tetradecanoylphorbol Acetate co-treated with Ionomycin] affects the expression of TIAM1 mRNA (PMID 25613284)
- [Tetradecanoylphorbol Acetate co-treated with Ionomycin] results in increased expression of TIGIT mRNA (PMID 25613284)
- [Tetradecanoylphorbol Acetate co-treated with Ionomycin] affects the expression of TIMELESS mRNA (PMID 25613284)
- [Tetradecanoylphorbol Acetate co-treated with Ionomycin] results in increased expression of TIMM10 mRNA (PMID 25613284)
- [Tetradecanoylphorbol Acetate co-treated with Ionomycin] results in increased expression of TIMM17A mRNA (PMID 25613284)
- [Tetradecanoylphorbol Acetate co-treated with Ionomycin] results in increased expression of TIMM21 mRNA (PMID 25613284)
- [Tetradecanoylphorbol Acetate co-treated with Ionomycin] results in increased expression of TIMM8B mRNA (PMID 25613284)
- [Tetradecanoylphorbol Acetate co-treated with Ionomycin] results in decreased expression of TIMP2 mRNA (PMID 25613284)
- [Tetradecanoylphorbol Acetate co-treated with Ionomycin] results in increased expression of TIMP3 mRNA (PMID 25613284)
- [Tetradecanoylphorbol Acetate co-treated with Ionomycin] results in increased expression of TINAGL1 mRNA (PMID 25613284)
- [Tetradecanoylphorbol Acetate co-treated with Ionomycin] results in increased expression of TIPARP mRNA (PMID 25613284)
- [Tetradecanoylphorbol Acetate co-treated with Ionomycin] results in increased expression of TIPIN mRNA (PMID 25613284)
- [Tetradecanoylphorbol Acetate co-treated with Ionomycin] results in increased expression of TJP1 mRNA (PMID 25613284)
- [Tetradecanoylphorbol Acetate co-treated with Ionomycin] results in increased expression of TK1 mRNA (PMID 25613284)
- [Tetradecanoylphorbol Acetate co-treated with Ionomycin] results in decreased expression of TK2 mRNA (PMID 25613284)
- [Tetradecanoylphorbol Acetate co-treated with Ionomycin] results in decreased expression of TKFC mRNA (PMID 25613284)
- [Tetradecanoylphorbol Acetate co-treated with Ionomycin] results in decreased expression of TKT mRNA (PMID 25613284)
- [Tetradecanoylphorbol Acetate co-treated with Ionomycin] results in increased expression of TLCD1 mRNA (PMID 25613284)
- [Tetradecanoylphorbol Acetate co-treated with Ionomycin] results in increased expression of TLE1 mRNA (PMID 25613284)
- [Tetradecanoylphorbol Acetate co-treated with Ionomycin] results in decreased expression of TLK1 mRNA (PMID 25613284)
- [Tetradecanoylphorbol Acetate co-treated with Ionomycin] results in decreased expression of TLN1 mRNA (PMID 25613284)
- [Tetradecanoylphorbol Acetate co-treated with Ionomycin] results in decreased expression of TLR1 mRNA (PMID 25613284)
- [Tetradecanoylphorbol Acetate co-treated with Ionomycin] results in decreased expression of TLR10 mRNA (PMID 25613284)
- [Tetradecanoylphorbol Acetate co-treated with Ionomycin] results in decreased expression of TLR2 mRNA (PMID 25613284)
- [Tetradecanoylphorbol Acetate co-treated with Ionomycin] results in decreased expression of TLR3 mRNA (PMID 25613284)
- [Tetradecanoylphorbol Acetate co-treated with Ionomycin] results in decreased expression of TLR6 mRNA (PMID 25613284)
- [Tetradecanoylphorbol Acetate co-treated with Ionomycin] results in decreased expression of TLR8 mRNA (PMID 25613284)
- [Tetradecanoylphorbol Acetate co-treated with Ionomycin] results in decreased expression of TLR9 mRNA (PMID 25613284)
- [Tetradecanoylphorbol Acetate co-treated with Ionomycin] results in decreased expression of TM2D2 mRNA (PMID 25613284)
- [Tetradecanoylphorbol Acetate co-treated with Ionomycin] results in increased expression of TM2D3 mRNA (PMID 25613284)
- [Tetradecanoylphorbol Acetate co-treated with Ionomycin] results in increased expression of TM4SF19 mRNA (PMID 25613284)
- [Tetradecanoylphorbol Acetate co-treated with Ionomycin] results in decreased expression of TM4SF5 mRNA (PMID 25613284)
- [Tetradecanoylphorbol Acetate co-treated with Ionomycin] results in decreased expression of TM7SF3 mRNA (PMID 25613284)
- [Tetradecanoylphorbol Acetate co-treated with Ionomycin] results in decreased expression of TM9SF1 mRNA (PMID 25613284)
- [Tetradecanoylphorbol Acetate co-treated with Ionomycin] results in decreased expression of TM9SF4 mRNA (PMID 25613284)
- [Tetradecanoylphorbol Acetate co-treated with Ionomycin] results in increased expression of TMA16 mRNA (PMID 25613284)
- [Tetradecanoylphorbol Acetate co-treated with Ionomycin] results in increased expression of TMA7 mRNA (PMID 25613284)
- [Tetradecanoylphorbol Acetate co-treated with Ionomycin] results in decreased expression of TMBIM1 mRNA (PMID 25613284)
- [Tetradecanoylphorbol Acetate co-treated with Ionomycin] results in decreased expression of TMBIM6 mRNA (PMID 25613284)
- [Tetradecanoylphorbol Acetate co-treated with Ionomycin] results in decreased expression of TMCC1 mRNA (PMID 25613284)
- [Tetradecanoylphorbol Acetate co-treated with Ionomycin] results in decreased expression of TMCC2 mRNA (PMID 25613284)
- [Tetradecanoylphorbol Acetate co-treated with Ionomycin] affects the expression of TMCC3 mRNA (PMID 25613284)
- [Tetradecanoylphorbol Acetate co-treated with Ionomycin] results in decreased expression of TMCO1 mRNA (PMID 25613284)
- [Tetradecanoylphorbol Acetate co-treated with Ionomycin] results in decreased expression of TMCO4 mRNA (PMID 25613284)
- [Tetradecanoylphorbol Acetate co-treated with Ionomycin] results in decreased expression of TMED10 mRNA (PMID 25613284)
- [Tetradecanoylphorbol Acetate co-treated with Ionomycin] results in decreased expression of TMED8 mRNA (PMID 25613284)
- [Tetradecanoylphorbol Acetate co-treated with Ionomycin] results in decreased expression of TMEM102 mRNA (PMID 25613284)
- [Tetradecanoylphorbol Acetate co-treated with Ionomycin] results in decreased expression of TMEM106B mRNA (PMID 25613284)
- [Tetradecanoylphorbol Acetate co-treated with Ionomycin] affects the expression of TMEM126A mRNA (PMID 25613284)
- [Tetradecanoylphorbol Acetate co-treated with Ionomycin] results in decreased expression of TMEM131L mRNA (PMID 25613284)
- [Tetradecanoylphorbol Acetate co-treated with Ionomycin] results in decreased expression of TMEM143 mRNA (PMID 25613284)
- [Tetradecanoylphorbol Acetate co-treated with Ionomycin] results in decreased expression of TMEM14C mRNA (PMID 25613284)
- [Tetradecanoylphorbol Acetate co-treated with Ionomycin] results in decreased expression of TMEM154 mRNA (PMID 25613284)
- [Tetradecanoylphorbol Acetate co-treated with Ionomycin] results in decreased expression of TMEM156 mRNA (PMID 25613284)
- [Tetradecanoylphorbol Acetate co-treated with Ionomycin] results in increased expression of TMEM163 mRNA (PMID 25613284)
- [Tetradecanoylphorbol Acetate co-treated with Ionomycin] results in decreased expression of TMEM164 mRNA (PMID 25613284)
- [Tetradecanoylphorbol Acetate co-treated with Ionomycin] results in increased expression of TMEM165 mRNA (PMID 25613284)
- [Tetradecanoylphorbol Acetate co-treated with Ionomycin] results in increased expression of TMEM179B mRNA (PMID 25613284)
- [Tetradecanoylphorbol Acetate co-treated with Ionomycin] results in increased expression of TMEM18 mRNA (PMID 25613284)
- [Tetradecanoylphorbol Acetate co-treated with Ionomycin] results in decreased expression of TMEM192 mRNA (PMID 25613284)
- [Tetradecanoylphorbol Acetate co-treated with Ionomycin] results in decreased expression of TMEM204 mRNA (PMID 25613284)
- [Tetradecanoylphorbol Acetate co-treated with Ionomycin] results in increased expression of TMEM208 mRNA (PMID 25613284)
- [Tetradecanoylphorbol Acetate co-treated with Ionomycin] results in increased expression of TMEM209 mRNA (PMID 25613284)
- [Tetradecanoylphorbol Acetate co-treated with Ionomycin] results in increased expression of TMEM216 mRNA (PMID 25613284)
